EC 3.1.3.37: sedoheptulose-bisphosphatase

Other names: Sedoheptulose-1,7-bisphosphatase
Class: Hydrolases (EC 3.-.-.-) > Acting on ester bonds (EC 3.1.-.-) > Phosphoric monoester hydrolases (EC 3.1.3.-)
Reaction catalysed:
- D-sedoheptulose 1,7-bisphosphate + H2O = D-sedoheptulose 7-phosphate + phosphate
Rhea reactions: D-sedoheptulose 1,7-bisphosphate + H2O = D-sedoheptulose 7-phosphate + phosphate (RHEA:17461)
Cofactors recorded on its proteins: Mn(2+) (30), Mg(2+) (4)
Pathways recorded on its proteins:
- Carbohydrate biosynthesis; Calvin cycle (35)

Swiss-Prot proteins (36 in 35 organisms):
- Acaryochloris marina (strain MBIC 11017): AM1_2283 (B0C1Z3), AM1_5758 (B0BZF8)
- Arabidopsis thaliana (Mouse-ear cress): At3g55800 (P46283)
- Chlamydomonas reinhardtii (Chlamydomonas smithii): CSBP (P46284)
- Crocosphaera subtropica (strain ATCC 51142 / BH68) (Cyanothece sp. (strain ATCC 51142)): cce_3974 (B1WQ07)
- Gloeobacter violaceus (strain ATCC 29082 / PCC 7421): glr3342 (Q7NG31)
- Microcystis aeruginosa (strain NIES-843 / IAM M-2473): MAE_30020 (B0JKN5)
- Nostoc sp. (strain PCC 7120 / SAG 25.82 / UTEX 2576): alr1041 (Q8YY12)
- Parasynechococcus marenigrum (strain WH8102): SYNW1116 (Q7U770)
- Picosynechococcus sp. (strain ATCC 27264 / PCC 7002 / PR-6) (Agmenellum quadruplicatum): SYNPCC7002_A1301 (B1XLK5)
- Prochlorococcus marinus (strain AS9601): A9601_08291 (A2BQQ2)
- Prochlorococcus marinus (strain MIT 9215): P9215_08611 (A8G4E5)
- Prochlorococcus marinus (strain MIT 9301): P9301_08271 (A3PCH5)
- Prochlorococcus marinus (strain MIT 9303): P9303_16831 (A2CAB7)
- Prochlorococcus marinus (strain MIT 9312): PMT9312_0775 (Q31BB0)
- Prochlorococcus marinus (strain MIT 9313): PMT_0568 (Q7V808)
- Prochlorococcus marinus (strain MIT 9515): P9515_08161 (A2BW64)
- Prochlorococcus marinus (strain NATL1A): NATL1_08051 (A2C1K3)
- Prochlorococcus marinus (strain NATL2A): PMN2A_0173 (Q46LG3)
- Prochlorococcus marinus (strain SARG / CCMP1375 / SS120): Pro_0840 (Q7TVA4)
- Prochlorococcus marinus subsp. pastoris (strain CCMP1986 / NIES-2087 / MED4): PMM0767 (Q7V1T8)
- Saccharomyces cerevisiae (strain ATCC 204508 / S288c) (Baker's yeast): SHB17 (P36136)
- Spinacia oleracea (Spinach): O20252
- Synechococcus elongatus (strain ATCC 33912 / PCC 7942 / FACHB-805) (Anacystis nidulans R2): Synpcc7942_0505 (Q31QY2)
- Synechococcus sp. (strain ATCC 27144 / PCC 6301 / SAUG 1402/1) (Anacystis nidulans): syc1015_d (Q5N3B5)
- Synechococcus sp. (strain CC9311): sync_1685 (Q0I9I3)
- Synechococcus sp. (strain CC9605): Syncc9605_1253 (Q3AK74)
- Synechococcus sp. (strain CC9902): Syncc9902_1229 (Q3AXK3)
- Synechococcus sp. (strain JA-2-3B'a(2-13)) (Cyanobacteria bacterium Yellowstone B-Prime): CYB_2257 (Q2JJG9)
- Synechococcus sp. (strain JA-3-3Ab) (Cyanobacteria bacterium Yellowstone A-Prime): CYA_0542 (Q2JWU7)
- Synechococcus sp. (strain RCC307): SynRCC307_1255 (A5GTE9)
- Synechocystis sp. (strain ATCC 27184 / PCC 6803 / Kazusa): slr2094 (P73922)
- Thermosynechococcus vestitus (strain NIES-2133 / IAM M-273 / BP-1): tll1276 (Q8DJE9)
- Trichodesmium erythraeum (strain IMS101): Tery_0948 (Q117I5)
- Trichormus variabilis (strain ATCC 29413 / PCC 7937) (Anabaena variabilis): Ava_3697 (Q3M6T3)
- Triticum aestivum (Wheat): P46285
